Pathway figure: Downstream Targets of Lmo4 Are Modulated by Cisplatin in the Inner Ear of Wistar Rats
Paper: Downstream Targets of Lmo4 Are Modulated by Cisplatin in the Inner Ear of Wistar Rats. Samson Jamesdaniel. PLoS One. 2014;9(12):e115263. PMC4264883, Figure 4
Automatic matches of the figure's words to Homo sapiens gene names (unchecked): TYK2, LMO4, JAK1, NOX3, STAT3, BCL2, BRCA1, STAT1

Caption: Cisplatin induces cochlear oxidative stress by activating NOX3, which eventually could facilitate the nitration of cochlear LMO4. We reported a cisplatin-induced decrease in the expression of LMO4 in the cochlea (J Biol Chem 2012, 287: 18674–18686). LMO4 has been reported to act as a scaffold by associating with IL-6 receptor glycoprotein 130 and enable the activation of JAK1, TYK2, and STAT3 (J Biol Chem 280: 12747–12757). Since activated STAT3 facilitates the up-regulation of anti-apoptotic genes, the cisplatin-induced decrease in LMO4 levels, probably due to proteolytic degradation of nitrated LMO4, appears to eventually compromise the STAT3-mediated anti-apoptotic machinery, resulting in ototoxicity. Moreover, LMO4 binds with BRCA1 and ESR1 and negatively regulates their activation (Cancer Res 65: 10594–10601). Since BRCA1 directly binds with STAT1, which has been reported to facilitate cisplatin ototoxicity, and ESR1 binds with STAT3 and inhibits its activity, the cisplatin-induced up-regulation of ESR1 and down-regulation of STAT3 in the cochlea suggests that the LMO4 signaling in cisplatin ototoxicity probably involves STAT3-mediated apoptotic pathway to induce cochlear apoptosis.
